A human disease entry

## Genes
  TP63 (gain of function) (tumor protein p63)

The disease described above: ADULT syndrome
KEGG disease H00641
Category: Congenital malformation

ADULT syndrome is an acronym for acro-dermato-ungual-lacrimal-tooth syndrome. It is a rare autosomal dominant disorder characterized by ectrodactyly, excessive freckling, nail dysplasia, obstruction of lacrimal ducts, and hypodontia. ADULT syndrome differs from EEC syndrome, an allelic disorder, by the absence of facial clefting.

## Classification
  Human diseases in ICD-11 classification > 20 Developmental anomalies > Multiple developmental anomalies or syndromes > LD27  Syndromes with skin or mucosal anomalies as a major feature

## Comment
  For EEC syndrome and EEC-related limb-mammary syndrome, see H00638 and H00640 respectively.

## Cross-references
  ICD-11: LD27.0Y
  MeSH: C538052
  OMIM: 103285

## References
  Brunner HG et al. The p63 gene in EEC and other syndromes. J Med Genet 39:377-81 (2002) doi:10.1136/jmg.39.6.377
  Brunner HG et al. P63 gene mutations and human developmental syndromes. Am J Med Genet 112:284-90 (2002) doi:10.1002/ajmg.10778
  Priolo M. Ectodermal dysplasias: an overview and update of clinical and molecular-functional mechanisms. Am J Med Genet A 149A:2003-13 (2009) doi:10.1002/ajmg.a.32804
  Amiel J et al. TP63 gene mutation in ADULT syndrome. Eur J Hum Genet 9:642-5 (2001) doi:10.1038/sj.ejhg.5200676
